A compound

[Properties]
* Formula: C17H17ClO5S
* Exact mass: 368.0485
* Mol weight: 368.8319

Name of this compound: Spiro[benzofuran-2(3H),1'-[2]cyclohexene]-7-chloro-4,6-dimethoxy-6'-methyl-2'-(methylthio)-3,4'-dione
KEGG compound C15300

[Cross-references]
* PubChem: 17396297
* ChEBI: 79802
* NIKKAJI: J146.160E
